Curated chemical-gene interactions, Comparative Toxicogenomics Database
Organism: Chlorocebus aethiops

The compound affects the localization of protein:
- KPNA2 (PMID 34696514)

Interactions in context:
- the compound promotes the reaction [Ivermectin affects the localization of KPNA2 protein] (PMID 34696514)
- Ivermectin promotes the reaction [the compound affects the localization of KPNA2 protein] (PMID 34696514)

Compound: Atorvastatin (MeSH D000069059)
